Gjd3
Organism: Mus musculus
Protein name: Gap junction delta-3 protein

Ligands in cell-cell communication lists:
1. Calcium: listed by MEBOCOST; metabolite channel
2. Gjd3 (Gap junction delta-3 protein): listed by NeuronChatDB; Gap-junction-protein